Schematic presentation of the GDH pathway
The pleiotropic effects of the glutamate dehydrogenase (GDH) pathway in Saccharomyces cerevisiae. P. Mara, et al. Microb Cell Fact. 2018;17:170. PMC6211499, F2

Schematic presentation of the GDH pathway. Synthesis of glutamate occurs through the action of NADP-GDH (encoded by GDH1 and GDH3 genes). NAD-GDH activity (encoded by GDH2) is responsible for glutamate degradation and release of ammonium and α-ketoglutarate. GDH2 glutamate dehydrogenase 2
